# Sufentanil citrate (USP)
KEGG drug D00845
Also called: Dsuvia (TN); Sufenta (TN)

[Properties]
Formula: C22H30N2O2S. C6H8O7
Exact mass: 578.2298
Mol weight: 578.68

[Efficacy]
Analgesic (narcotic), Opioid receptor agonist

[Targets]
OPRM1

[Pathways of the targets]
Neuroactive ligand-receptor interaction (hsa04080)

[Interactions]
Drug interaction

[Class]
Neuropsychiatric agent
DG02030  Anesthetics
DG02027  General anesthetics
DG02026  Opioid anesthetics
DG01564  Opioid receptor agonist
DG01563  mu-Opioid receptor agonist
Analgesic
DG01984  Opioid analgesics

[Classification]
Anatomical Therapeutic Chemical (ATC) classification > N NERVOUS SYSTEM > N01 ANESTHETICS > N01A ANESTHETICS, GENERAL > N01AH Opioid anesthetics > N01AH03 Sufentanil
Drug groups > Neuropsychiatric agent > DG02030  Anesthetics > DG02027  General anesthetics > DG02026  Opioid anesthetics > DG00793  Sufentanil
Drug groups > Neuropsychiatric agent > DG01564  Opioid receptor agonist > DG01563  mu-Opioid receptor agonist > DG00793  Sufentanil
Drug groups > Analgesic > DG01984  Opioid analgesics > DG00793  Sufentanil
Target-based classification of drugs > G Protein-coupled receptors > Rhodopsin family > Opioid > OPRM1

[Comment]
Phenylpiperidine derivative
ATC code: N01AH03
Chemical structure group: DG00793
Product (DG00793): D00845<US>

[Cross-references]
CAS: 60561-17-3
PubChem: 7847910
ChEBI: 9317
LigandBox: D00845
NIKKAJI: J269.155H
